Pathway: NAD(+) biosynthesis
Organism: Campylobacter jejuni subsp. jejuni serotype O:23/36 (strain 81-176)

Class: Cofactor biosynthesis

Sub-pathway: deamido-NAD(+) from nicotinate D-ribonucleotide
Step 1 of 1: Probable nicotinate-nucleotide adenylyltransferase, gene nadD (CJJ81176_1403), UniProt A1W118, EC 2.7.7.18
  nicotinate beta-D-ribonucleotide + ATP + H(+) = deamido-NAD(+) + diphosphate [RHEA:22860]
  Evidence for the pathway: by sequence model

Sub-pathway: NAD(+) from deamido-NAD(+) (ammonia route)
Step 1 of 1: NH(3)-dependent NAD(+) synthetase, gene nadE (CJJ81176_0831), UniProt A1VZF8, EC 6.3.1.5
  deamido-NAD(+) + NH4(+) + ATP = AMP + diphosphate + NAD(+) + H(+) [RHEA:21188]
  Function: Catalyzes the ATP-dependent amidation of deamido-NAD to form NAD. Uses ammonia as a nitrogen source.
  Evidence for the pathway: by sequence model
